# Lipoate insertion

Organism: Homo sapiens
Source: MitoCarta3.0 (Rath et al. 2021, PMID:33174596)

Members (4):
- GCSH (glycine cleavage system protein H): (matrix)
- LIAS (lipoic acid synthetase): (matrix)
- LIPT1 (lipoyltransferase 1): (matrix)
- LIPT2 (lipoyl(octanoyl) transferase 2): (matrix)

Parent terms: is a Lipid metabolism
